IMP biosynthesis via de novo pathway in Chlorobium phaeobacteroides (strain DSM 266 / SMG 266 / 2430)

Class: Purine metabolism

Sub-pathway: 5-amino-1-(5-phospho-D-ribosyl)imidazole-4-carboxamide from 5-amino-1-(5-phospho-D-ribosyl)imidazole-4-carboxylate
Step 1 of 2: Phosphoribosylaminoimidazole-succinocarboxamide synthase, gene purC (Cpha266_1019), UniProt A1BF89, EC 6.3.2.6
  5-amino-1-(5-phospho-D-ribosyl)imidazole-4-carboxylate + L-aspartate + ATP = (2S)-2-[5-amino-1-(5-phospho-beta-D-ribosyl)imidazole-4-carboxamido]succinate + ADP + phosphate + 2 H(+) [RHEA:22628]
  Evidence for the pathway: by sequence model

Sub-pathway: 5-formamido-1-(5-phospho-D-ribosyl)imidazole-4-carboxamide from 5-amino-1-(5-phospho-D-ribosyl)imidazole-4-carboxamide (10-formyl THF route)
Step 1 of 1: Bifunctional purine biosynthesis protein PurH, gene purH (Cpha266_0657), UniProt A1BE85, EC 2.1.2.3, 3.5.4.10
  (6R)-10-formyltetrahydrofolate + 5-amino-1-(5-phospho-beta-D-ribosyl)imidazole-4-carboxamide = 5-formamido-1-(5-phospho-D-ribosyl)imidazole-4-carboxamide + (6S)-5,6,7,8-tetrahydrofolate [RHEA:22192]
  IMP + H2O = 5-formamido-1-(5-phospho-D-ribosyl)imidazole-4-carboxamide [RHEA:18445]
  Evidence for the pathway: by sequence model

Sub-pathway: IMP from 5-formamido-1-(5-phospho-D-ribosyl)imidazole-4-carboxamide
Step 1 of 1: Bifunctional purine biosynthesis protein PurH, gene purH (Cpha266_0657), UniProt A1BE85, EC 2.1.2.3, 3.5.4.10
  (6R)-10-formyltetrahydrofolate + 5-amino-1-(5-phospho-beta-D-ribosyl)imidazole-4-carboxamide = 5-formamido-1-(5-phospho-D-ribosyl)imidazole-4-carboxamide + (6S)-5,6,7,8-tetrahydrofolate [RHEA:22192]
  IMP + H2O = 5-formamido-1-(5-phospho-D-ribosyl)imidazole-4-carboxamide [RHEA:18445]
  Evidence for the pathway: by sequence model

Sub-pathway: N(2)-formyl-N(1)-(5-phospho-D-ribosyl)glycinamide from N(1)-(5-phospho-D-ribosyl)glycinamide (formate route)
Step 1 of 1: Formate-dependent phosphoribosylglycinamide formyltransferase, gene purT (Cpha266_1891), UniProt A1BHN0, EC 6.3.1.21
  N(1)-(5-phospho-beta-D-ribosyl)glycinamide + formate + ATP => N(2)-formyl-N(1)-(5-phospho-beta-D-ribosyl)glycinamide + ADP + phosphate + H(+) [RHEA:24829]
  Evidence for the pathway: by sequence model
